Relations of Homo sapiens SLC35B2 in HumanCyc, through Pathway Commons
These relations were computed from reaction records, so a cited paper may support only one of the underlying steps.

SLC35B2 catalyses a step that follows the step catalysed by PAPSS1 [PMID 8619989, 9576487, 9668121, 9771708, 11931637, 12716056 and 2 more]; PAPSS2 [PMID 8619989, 9576487, 9668121, 9771708, 11931637, 12716056 and 2 more].
SLC35B2 controls transport of the chemical 3'-phosphonato-5'-adenylyl sulfate(4-) [PMID 8619989, 12716889, 16492677].